Tcf19 (MGI:MGI:103180)
Organism: Mus musculus
Type: Gene Ontology causal activity model

Annotated activities:
- Tcf19 acts causally upstream of or within type B pancreatic cell proliferation [mutant phenotype: PMID 23860123]
- Tcf19 acts causally upstream of or within regulation of gene expression [direct assay: PMID 23860123]
- Tcf19 acts causally upstream of or within G1/S transition of mitotic cell cycle (occurs in type B pancreatic cell) [mutant phenotype: PMID 23860123]
Other statements:
- Tcf19 (located in nucleus) [direct assay: PMID 23860123]